Source: MetaCyc pathway diagram

Processes:
1. 1-octanol + A <=> A(H2) + 1-octanal
   catalysed by: AlkJ [plasma membrane]
2. NAD+ + 1-octanal + H2O => 2 H+ + octanoate + NADH
   catalysed by: AlkH; fatty aldehyde dehydrogenase [peroxisomal membrane]; 4-trimethylaminobutyraldehyde dehydrogenase
3. 2 a reduced rubredoxin + n-octane + 2 H+ + O2 => 2 an oxidized rubredoxin + 1-octanol + H2O
   catalysed by: alkane hydroxylase system (AlkG, AlkT, AlkB); alkane hydroxylase (AlkB, RubB)
4. NADH + 2 an oxidized rubredoxin <=> NAD+ + 2 a reduced rubredoxin + H+
   catalysed by: AlkT (needs or is activated by FAD) (inhibited by NADPH, NAD+, mersalyl acid, p-mercuribenzoate, Ag+, tetrodotoxin, thio-NAD); rubredoxin NAD+ reductase (needs or is activated by FAD) (inhibited by p-hydroxymercuribenzoate, Ag+, N-ethylmaleimide)
5. octanoate + ATP + coenzyme A => octanoyl-CoA + diphosphate + AMP
   catalysed by: AlkK; short chain fatty acid CoA ligase; medium-chain acyl-CoA synthetase [peroxisomal membrane]

This is the pathway octane oxidation

Identifier: P221-PWY
